EC 3.6.1.18: FAD diphosphatase (BRENDA)
Reaction: FAD + H2O = AMP + FMN
Class: Hydrolases > Acting on acid anhydrides > In phosphorus-containing anhydrides
Synonyms: 5'-nucleotidase, FAD diphosphatase, FAD pyrophosphatase, FADppase, flavin adenine dinucleotide pyrophosphatase, flavine adenine dinucleotide pyrophosphatase, nucleotide phosphodiesterase, nucleotide pyrophosphatase, riboflavin adenine dinucleotide pyrophosphatase, riboflavine adenine dinucleotide pyrophosphatase, TP0796
KEGG pathways: Biosynthesis of secondary metabolites; Nicotinate and nicotinamide metabolism; Purine metabolism; Riboflavin metabolism
BRENDA pathways: NAD metabolism
MetaCyc pathways: NAD salvage (plants); NAD salvage pathway I (PNC VI cycle); NAD salvage pathway II (PNC IV cycle); NAD salvage pathway III (to nicotinamide riboside)

Protein in Rattus norvegicus: studied in [Ragab 1968, Akiyama 1982, Byrd 1985, Kim 1993, Barile 1997]
Natural substrates and products in Rattus norvegicus: FAD + H2O -> FMN + AMP [Ragab 1968, Akiyama 1982, Byrd 1985, Kim 1993, Barile 1997]
Substrates and products in Rattus norvegicus: GDP-Man + H2O -> Man-1-phosphate + GMP (EC 3.6.1.9 activity) [Byrd 1985]; nucleotide sugars + H2O -> ? (EC 3.6.1.9 activity) [Byrd 1985]; CoA + H2O -> ? [Kim 1993]; NADH + H2O -> NMNH + AMP [Kim 1993]
Metals and ions in Rattus norvegicus: Mg2+ (no effect) [Ragab 1968, Kim 1993]; Zn2+ (slight stimulation) [Kim 1993]; Mg2+ (strongly stimulating) [Barile 1997]; Zn2+ (stimulating at concentration of 0.1 mM) [Barile 1997]
Inhibitors (-) in Rattus norvegicus: ADP (very effective inhibition) [Ragab 1968]; AMP [Ragab 1968]; ATP (very effective inhibition) [Ragab 1968]; diphosphate (very effective inhibition) [Ragab 1968]; EDTA (no effect) [Ragab 1968]; NADP+ (very effective inhibition) [Ragab 1968]; thiamine diphosphate [Ragab 1968]; EDTA (strong inhibition) [Akiyama 1982, Kim 1993]; CDP-choline [Byrd 1985]; CoA [Byrd 1985]; EDTA (irreversible inhibition) [Byrd 1985]; GDP-Man (inhibits FAD diphosphatase activity) [Byrd 1985]; 1,10-phenanthroline [Kim 1993, Barile 1997]; dithiothreitol [Kim 1993, Barile 1997]; N-ethylmaleimide [Kim 1993]; AMP (non-competitive, Ki: 0.008 mM) [Barile 1997]; EDTA [Barile 1997]; N-ethylmaleimide (no inhibition) [Barile 1997]; NaF (complete inhibition) [Barile 1997]
KM in Rattus norvegicus: 0.001 mM for FAD [Ragab 1968]; 0.1 mM for FAD [Kim 1993]; 0.0034 mM for FAD [Barile 1997]
Specific activity in Rattus norvegicus: 0.098 µmol/min/mg (purified enzyme) [Ragab 1968]; 0.0113 µmol/min/mg [Akiyama 1982]; 0.458 µmol/min/mg (purified enzyme) [Byrd 1985]; 539 µmol/min/mg (membrane fraction) [Kim 1993]; 250000 µmol/min/mg (purified enzyme) [Kim 1993]; 80 µmol/min/mg [Barile 1997]
Localisation in Rattus norvegicus: lysosome [Ragab 1968]; brush border [Akiyama 1982, Byrd 1985]; lysosome (membrane) [Kim 1993]; mitochondrial outer membrane [Barile 1997]
Source tissue in Rattus norvegicus: liver [Ragab 1968, Kim 1993, Barile 1997]; intestinal mucosa [Akiyama 1982, Byrd 1985]
Subunits in Rattus norvegicus: tetramer (4 * 140000, SDS-PAGE, gel filtration) [Kim 1993]
Molecular weight in Rattus norvegicus: 60000 Da (gel filtration) [Ragab 1968]; 135000 Da (SDS-PAGE of papain-solubilized enzyme) [Byrd 1985]; 220000 Da (SDS-PAGE of detergent-solubilized enzyme) [Byrd 1985]; 140000 Da (SDS-PAGE) [Kim 1993]; 560000 Da (gel filtration) [Kim 1993]
pH optimum in Rattus norvegicus: 4 [Ragab 1968]; 6.5-8.5 [Akiyama 1982]; 7-8.5 [Byrd 1985]; 8.5 [Kim 1993]; 9.5 [Barile 1997]
pH range in Rattus norvegicus: 3.6-5.6 (55% of maximum activity at pH 3.6, 20% of maximum activity at pH 5.6) [Ragab 1968]; 7 (no activity) [Ragab 1968]; 7-10 (20% of maximum activity at both pH) [Kim 1993]; 7-10 (less than 10% of maximum activity at pH 7, 90% of maximum activity at pH 10) [Barile 1997]
Thermal stability in Rattus norvegicus: 55 °C (no inactivation within 120 min) [Byrd 1985]; 65 °C (inactivates) [Byrd 1985]

Protein in Vigna radiata var. radiata: mung bean seedlings [Ravindranath 1968, Ravindranath 1969, Ravindranath 1971]
Natural substrates and products in Vigna radiata var. radiata: FAD + H2O -> FMN + AMP [Ravindranath 1968, Ravindranath 1969, Ravindranath 1971]
Substrates and products in Vigna radiata var. radiata: NAD+ + H2O -> NMN + AMP [Ravindranath 1968]; NADH + H2O -> NMNH + AMP [Ravindranath 1968]; ADP + H2O -> AMP + phosphate [Ravindranath 1971]; ATP + H2O -> ? [Ravindranath 1971]; diphosphate + H2O -> 2 phosphate [Ravindranath 1971]; NDP + H2O -> ? (cleaves A, G, C, U dinucleotides) [Ravindranath 1971]; NTP + H2O -> ? (cleaves A, G, C, U trinucleotides) [Ravindranath 1971]
Metals and ions in Vigna radiata var. radiata: Cd2+ (inhibitory at high concentrations) [Ravindranath 1968]; Co2+ (partially reverses EDTA inhibition, activating) [Ravindranath 1968]; Cu2+ (inhibitory at high concentrations) [Ravindranath 1968]; Hg2+ (inhibitory at high concentrations) [Ravindranath 1968]; Ni2+ (inhibitory at high concentrations) [Ravindranath 1968]; Zn2+ (reverses EDTA inhibition, inhibitory at concentrations above 0.1 mM) [Ravindranath 1968]
Activators (+) in Vigna radiata var. radiata: ADP (reactivates aged enzyme, activating up to 0.01 mM) [Ravindranath 1969]; p-chloromercuribenzoate [Ravindranath 1969]; AMP (activates at concentrations below 0.01 mM) [Ravindranath 1971]
Inhibitors (-) in Vigna radiata var. radiata: 1,10-phenanthroline [Ravindranath 1968]; 2-mercaptoethanol [Ravindranath 1968]; 8-hydroxyquinoline [Ravindranath 1968]; diphosphate [Ravindranath 1968, Ravindranath 1969]; EDTA (inhibitory) [Ravindranath 1968]; GSH [Ravindranath 1968]; molybdate (slight inhibition at 1 mM) [Ravindranath 1968]; ADP (inhibitory above 0.5 mM) [Ravindranath 1969]; AMP (complete inhibition above 1 mM) [Ravindranath 1969]; ATP (non-competitive) [Ravindranath 1969]; CMP (slight inhibition) [Ravindranath 1969]; FMN (no inhibitory effect) [Ravindranath 1969]; UMP (slight inhibition) [Ravindranath 1969]; AMP (strong inhibition at concentrations above 0.02 mM) [Ravindranath 1971]
KM in Vigna radiata var. radiata: 0.1 mM for NADH [Ravindranath 1968]; 0.33 mM for FAD [Ravindranath 1968]; 0.58 mM for NAD+ [Ravindranath 1968]; 0.2 mM for FAD [Ravindranath 1969]; 0.04 mM for FAD [Ravindranath 1971]
pH optimum in Vigna radiata var. radiata: 9.4 [Ravindranath 1968, Ravindranath 1969]; 3.8-4 [Ravindranath 1971]
Temperature optimum in Vigna radiata var. radiata: 49-51 °C [Ravindranath 1968]; 49 °C [Ravindranath 1969]; 38-52 °C [Ravindranath 1971]
Storage in Vigna radiata var. radiata: stable at 0-4°C [Ravindranath 1968]; 4°C, 12 h, concentration below 0.2 mg/ml, 60% loss of activity, can be restored by adding ADP [Ravindranath 1969]
Purification in Vigna radiata var. radiata: partial purification [Ravindranath 1971]
Renaturation in Vigna radiata var. radiata: reversible denaturation with urea [Ravindranath 1969]

Protein in Treponema pallidum: apbE (O83774) (bifunctional FAD diphosphatase/FAD:protein FMN transferase, activity of EC 2.7.1.180) [Deka 2013, Deka 2015]; apbE (O83774) (cf. EC 2.7.1.180) [Deka 2016]
Natural substrates and products in Treponema pallidum: FAD + H2O -> AMP + FMN [Deka 2016]
Substrates and products in Treponema pallidum: FAD + H2O -> FMN + AMP [Deka 2013]; in addition, enzyme flavinylates protein(s) covalently with FMN on a threonine side chain of an appropriate sequence motif using FAD as the substrate [Deka 2015]; the flavin-trafficking protein (Ftp) catalyzes the transfer of the FMN moiety of FAD and its covalent binding to the hydroxyl group of a threonine residue in a target flavoprotein (EC 2.7.1.180). The enzyme is capable of flavinylating periplasmic redox-carrying proteins (e.g., RnfG_Ec) via the metal-dependent covalent attachment of FMN. It also displays FAD diphosphatase activity in vitro, hydrolyzing FAD into FMN and AMP (EC 3.6.1.18) [Deka 2016]
Metals and ions in Treponema pallidum: Mg2+ (dependent on, metal-dependent enzyme) [Deka 2016]
Activators (+) in Treponema pallidum: Ca2+ (may replace Mg2+/Mn2+ but with lower catalytic efficiencies) [Deka 2013]; Mg2+ (or Mn2+, most efficiently support FAD hydrolysis) [Deka 2013]; Mn2+ (or Mg2+, most efficiently support FAD hydrolysis) [Deka 2013]; Ni2+ (may replace Mg2+/Mn2+ but with lower catalytic efficiencies) [Deka 2013]
Inhibitors (-) in Treponema pallidum: ADP (strong inhibition) [Deka 2013]; AMP (strong inhibition) [Deka 2013]; ATP (strong inhibition) [Deka 2013]; EDTA (strong inhibition) [Deka 2013]; EDTA [Deka 2016]
Function in Treponema pallidum: evolution (there likely are two classes of Ftps, one associated with FAD-binding and the other with FAD hydrolysis) [Deka 2016]; the critical residue that contacts the isoalloxazine ring of FAD, is a tyrosine residue in the FAD-binding Ftps [Deka 2016]; physiological function (the flavin-trafficking protein (Ftp) in the syphillis spirochete Treponema pallidum (Ftp_Tp) is a bacterial metal-dependent FAD diphosphatase that hydrolyzes FAD into AMP and FMN in the periplasm) [Deka 2016]
Localisation in Treponema pallidum: periplasm [Deka 2015, Deka 2016]
Variants in Treponema pallidum: D284A (mutation eliminates the enzyme's dual activities, thereby underscoring the role of Mg2+ in the enzyme-catalyzed reactions) [Deka 2015]; E244A (critical catalytic residue, may activate a water molecule for nucleophilic attack) [Deka 2015]; H256A (critical catalytic residue, may neutralize the charge on the leaving group during attack) [Deka 2015]; K165A (mutation enhances the FAD diphosphatase activity) [Deka 2015]; K165E (mutation enhances the FAD diphosphatase activity) [Deka 2015]; N55Y (complete loss of FAD hydrolyase activity, mutation converts the enzyme from an Mg2+-dependent FAD diphosphatase to an FAD-binding protein) [Deka 2015]; R245A (critical catalytic residue, may neutralize the charge on the leaving group during attack) [Deka 2015]; S240A (critical catalytic residue, may activate a water molecule for nucleophilic attack) [Deka 2015]; T288A (mutation in metal binding residue, abolishes FAD diphosphatase activity) [Deka 2015]
Subunits in Treponema pallidum: monomer (1 * 36593, calculated) [Deka 2013]
Molecular weight in Treponema pallidum: 32700 Da (analytical untracentrifugation) [Deka 2013]; 36593 Da (1 * 36593, calculated) [Deka 2013]
pH optimum in Treponema pallidum: 7.5 [Deka 2013]; 7.5 (assay at) [Deka 2016]
Temperature optimum in Treponema pallidum: 37 °C (assay at) [Deka 2016]
Crystal structure in Treponema pallidum: apo-enzyme and in complex with FAD, AMP and Mn2+, Mg2+, to 1.45-2.3 A resolution. The enzyme adopts the canonical ApbE superfamily fold and has a unique bimetal Mg2+ catalytic center. Isoform TP0796 is a monomer in the crystalline lattice [Deka 2013]
Cloning in Treponema pallidum: expression in Escherichia coli [Deka 2013]
Names used in Treponema pallidum: TP0796 [Deka 2013]; FAD pyrophosphatase [Deka 2016]; Ftp_Tp-like [Deka 2016]; metal-dependent FAD pyrophosphatase [Deka 2016]; Mg2+-dependent FAD pyrophosphatase [Deka 2016]; cf. EC 2.7.1.180 [Deka 2016]

Protein in Spinacia oleracea: studied in [Mistuda 1970]
Natural substrates and products in Spinacia oleracea: FAD + H2O => FMN + AMP [Mistuda 1970]
Substrates and products in Spinacia oleracea: ADP + H2O -> AMP + phosphate [Mistuda 1970]; ATP + H2O -> ? [Mistuda 1970]; diphosphate + H2O -> 2 phosphate [Mistuda 1970]; NAD+ + H2O -> NMN + AMP [Mistuda 1970]; NADH + H2O -> NMNH + AMP [Mistuda 1970]
Metals and ions in Spinacia oleracea: Ag2+ (strong inhibition) [Mistuda 1970]; Co2+ (slight activation) [Mistuda 1970]; Cu2+ (strong inhibition) [Mistuda 1970]; Hg2+ (strong inhibition) [Mistuda 1970]; Mn2+ (slight activation) [Mistuda 1970]
Inhibitors (-) in Spinacia oleracea: adenine (slight inhibition) [Mistuda 1970]; adenosine (slight inhibition) [Mistuda 1970]; ADP [Mistuda 1970]; AMP [Mistuda 1970]; ATP [Mistuda 1970]; CMP (slight inhibition) [Mistuda 1970]; IMP (slight inhibition) [Mistuda 1970]; NAD+ (very effective inhibitor) [Mistuda 1970]; NADP+ [Mistuda 1970]; phosphate (e.g. KH2PO4) [Mistuda 1970]; UMP (slight inhibition) [Mistuda 1970]
KM in Spinacia oleracea: 0.04 mM for FAD [Mistuda 1970]
pH optimum in Spinacia oleracea: 5 (in presence of CdCl2 or EDTA) [Mistuda 1970]
pH range in Spinacia oleracea: 4-8 (60% of maximum activity at pH 4, 20% of maximum activity at pH 8) [Mistuda 1970]
Temperature optimum in Spinacia oleracea: 60 °C [Mistuda 1970]

Protein in Escherichia coli: apbE (P0AB85) (cf. EC 2.7.1.180) [Deka 2016]
Natural substrates and products in Escherichia coli: FAD + H2O -> AMP + FMN [Deka 2016]
Substrates and products in Escherichia coli: the flavin-trafficking protein (Ftp) catalyzes the transfer of the FMN moiety of FAD and its covalent binding to the hydroxyl group of a threonine residue in a target flavoprotein (EC 2.7.1.180). The enzyme is capable of flavinylating periplasmic redox-carrying proteins (e.g., RnfG_Ec) via the metal-dependent covalent attachment of FMN. A single amino acid substitution Y60N converts it from an FAD-binding protein to a Mg2+-dependent FAD diphosphatase (Ftp_Tp-like) (EC 3.6.1.18). The engineered protein variant (Ftp_EcY60A) shows Mg2+-dependent FAD diphosphatase activity, but also retains its Mg2+-dependent FMN transferase (EC 2.7.1.180) activity on the protein substrate, indicating that the protein variant enzyme has dual activity. The Ftp_EcY60A protein variant binds FAD, yet rapidly hydrolyzes it and the product FMN dissociates [Deka 2016]
Metals and ions in Escherichia coli: Mg2+ (dependent on, metal-dependent enzyme, bimetal center in the crystal structure of Escherichia coli Ftp) [Deka 2016]
Inhibitors (-) in Escherichia coli: EDTA [Deka 2016]
Function in Escherichia coli: evolution (there likely are two classes of Ftps, one associated with FAD-binding and the other with FAD hydrolysis) [Deka 2016]; malfunction (a single amino acid substitution Y60N converts it from an FAD-binding protein to a Mg2+-dependent FAD diphosphatase (Ftp_Tp-like). The engineered protein variant (Ftp_EcY60A) shows Mg2+-dependent FAD diphosphatase activity, but also retains its Mg2+-dependent FMN transferase (EC 2.7.1.180) activity on the protein substrate, indicating that the protein variant enzyme has dual activity) [Deka 2016]; the critical residue that contacts the isoalloxazine ring of FAD, is a tyrosine residue in the FAD-binding Ftps [Deka 2016]; physiological function (the flavin-trafficking protein (Ftp) catalyzes the transfer of the FMN moiety of FAD to a threonine residue in a target flavoprotein) [Deka 2016]
Localisation in Escherichia coli: periplasm [Deka 2016]
Variants in Escherichia coli: E169K (site-directed mutagenesis of the probabale catalytic site residue, the Ftp_EcE169K protein variant does not show binding of FAD, inactive mutant) [Deka 2016]; Y60A (site-directed mutagenesis, the engineered protein variant (Ftp_EcY60A) shows Mg2+-dependent FAD diphosphatase activity, but also retains its Mg2+-dependent FMN transferase (EC 2.7.1.180) activity on the protein substrate, indicating that the protein variant enzyme has dual activity) [Deka 2016]; Y60N (site-directed mutagenesis, a single amino acid substitution converts it from an FAD-binding protein to a Mg2+-dependent FAD diphosphatase (Ftp_Tp-like)) [Deka 2016]
pH optimum in Escherichia coli: 7.5 (assay at) [Deka 2016]
Temperature optimum in Escherichia coli: 37 °C (assay at) [Deka 2016]
Crystal structure in Escherichia coli: purified Ftp_Ec mutant variant Y60N complexed with ADP, hanging drop vapor diffusion method, mixing of 0.004 ml of 20 mg/ml protein in Tris, pH 7.5, and 20 mM NaCl, with 0.04 ml of reservoir solution containing 0.2 M NH4NO3, and 20% w/v PEG 3350, and 0.001 ml of 50 mM MgCl2, and 0.001 ml of 50 mM ADP, 20°C, X-ray diffraction structure determination and analysis at 1.85 A resolution, molecular replacement and modelling [Deka 2016]
Names used in Escherichia coli: FAD pyrophosphatase [Deka 2016]; Ftp_Ec [Deka 2016]; Ftp_Tp-like [Deka 2016]; metal-dependent FAD pyrophosphatase [Deka 2016]; Mg2+-dependent FAD pyrophosphatase [Deka 2016]; cf. EC 2.7.1.180 [Deka 2016]

Protein in Homo sapiens: studied in [Lee 1997]
Natural substrates and products in Homo sapiens: FAD + H2O -> FMN + AMP [Lee 1997]
Metals and ions in Homo sapiens: Co2+ (partially reverses EDTA inhibition, activating) [Lee 1997]; Mn2+ (restores activity after EDTA inhibition, activating) [Lee 1997]
Inhibitors (-) in Homo sapiens: EDTA (strong inhibition) [Lee 1997]
Localisation in Homo sapiens: microvillus (membrane bound) [Lee 1997]
Source tissue in Homo sapiens: placenta [Lee 1997]
Post-translational modification in Homo sapiens: glycoprotein [Lee 1997]
Molecular weight in Homo sapiens: 44000 Da (more than one enzyme suggested) [Lee 1997]; 70000 Da (more than one enzyme suggested) [Lee 1997]; 74000 Da (more than one enzyme suggested) [Lee 1997]
Thermal stability in Homo sapiens: 56 °C (44% loss of activity within 30 min) [Lee 1997]

Protein in Pisum sativum: studied in [Sandoval 2008]
Natural substrates and products in Pisum sativum: FAD + H2O -> AMP + FMN [Sandoval 2008]
Metals and ions in Pisum sativum: Mg2+ (activity is Mg2+-dependent) [Sandoval 2008]
Specific activity in Pisum sativum: 0.00003 µmol/min/mg (at pH 7.5 in chloroplasts, in 0.1 M Tris-HCl, 15 mM MgCl2, 1 mM tris(hydroxypropyl)phosphine and 0.05 mM flavin) [Sandoval 2008]; 0.0000384 µmol/min/mg (at pH 8.5 in chloroplasts, in 0.1 M Tris-HCl, 15 mM MgCl2, 1 mM tris(hydroxypropyl)phosphine and 0.05 mM flavin) [Sandoval 2008]; 0.000343 µmol/min/mg (at pH 7.5 in mitochondria, in 0.1 M Tris-HCl, 15 mM MgCl2, 1 mM tris(hydroxypropyl)phosphine and 0.05 mM flavin) [Sandoval 2008]; 0.000482 µmol/min/mg (at pH 8.5 in mitochondria, in 0.1 M Tris-HCl, 15 mM MgCl2, 1 mM tris(hydroxypropyl)phosphine and 0.05 mM flavin) [Sandoval 2008]
Localisation in Pisum sativum: chloroplast [Sandoval 2008]; mitochondrion [Sandoval 2008]
Source tissue in Pisum sativum: leaf [Sandoval 2008]
Names used in Pisum sativum: FAD diphosphatase [Sandoval 2008]; FAD pyrophosphatase [Sandoval 2008]

Protein in Oryctolagus cuniculus: studied in [Okumura 1983]
Natural substrates and products in Oryctolagus cuniculus: FAD + H2O -> FMN + AMP [Okumura 1983]
Metals and ions in Oryctolagus cuniculus: Hg2+ (strong inhibition) [Okumura 1983]
Inhibitors (-) in Oryctolagus cuniculus: EDTA [Okumura 1983]
KM in Oryctolagus cuniculus: 0.04 mM for FAD [Okumura 1983]
Source tissue in Oryctolagus cuniculus: blood plasma [Okumura 1983]
Molecular weight in Oryctolagus cuniculus: 71000 Da [Okumura 1983]
pH optimum in Oryctolagus cuniculus: 9 [Okumura 1983]
Temperature optimum in Oryctolagus cuniculus: 40 °C [Okumura 1983]

Protein in Saccharomyces cerevisiae: studied in [Pallotta 2011]
Substrates and products in Saccharomyces cerevisiae: FAD + H2O => FMN + AMP [Pallotta 2011]
Inhibitors (-) in Saccharomyces cerevisiae: ADP (20% inhibition at 1 mM) [Pallotta 2011]; diphosphate (98% inhibition at 1mM) [Pallotta 2011]; N-ethylmaleimide [Pallotta 2011]
IC50 in Saccharomyces cerevisiae: 0.1 mM for N-ethylmaleimide (pH and temperature not specified in the publication) [Pallotta 2011]
Localisation in Saccharomyces cerevisiae: mitochondrion [Pallotta 2011]
Names used in Saccharomyces cerevisiae: FAD pyrophosphatase [Pallotta 2011]; FADppase [Pallotta 2011]

Protein in Treponema pallidum Nichols: apbE (O83774) (bifunctional FAD diphosphatase/FAD:protein FMN transferase, activity of EC 2.7.1.180) [Deka 2013, Deka 2015]
Natural substrates and products in Treponema pallidum Nichols: FAD + H2O -> AMP + FMN [Deka 2016]
Substrates and products in Treponema pallidum Nichols: FAD + H2O -> FMN + AMP [Deka 2013]; in addition, enzyme flavinylates protein(s) covalently with FMN on a threonine side chain of an appropriate sequence motif using FAD as the substrate [Deka 2015]; the flavin-trafficking protein (Ftp) catalyzes the transfer of the FMN moiety of FAD and its covalent binding to the hydroxyl group of a threonine residue in a target flavoprotein (EC 2.7.1.180). The enzyme is capable of flavinylating periplasmic redox-carrying proteins (e.g., RnfG_Ec) via the metal-dependent covalent attachment of FMN. It also displays FAD diphosphatase activity in vitro, hydrolyzing FAD into FMN and AMP (EC 3.6.1.18) [Deka 2016]

References:
[Lee 1997] Lee, R.S.F.; Ford, H.C. Purification and characterization of 5'-nucleotidase/FAD pyrophosphatase from human placenta (1997), Methods Enzymol., 280, 424-436.
[Ragab 1968] Ragab, M.H.; Brightwell, R.; Tappel, A.L. Hydrolysis of flavin-adenine dinucleotide by rat liver lysosomes (1968), Arch. Biochem. Biophys., 123, 179-185.
[Ravindranath 1968] Ravindranath, S.D.; Rao, N.A. Studies on nucleotidases in plants: Part II - Isolation and properties of an enzyme hydrolyzing FAD at alkaline pH from mung bean seedlings (Phaseolus radiatus) (1968), Indian J. Biochem., 5, 137-142.
[Ravindranath 1969] Ravindranath, S.D.; Rao, N.A. Nucleotidases in plants. III. Effect of metabolites on the enzyme hydrolyzing flavine adenine dinucleotide (FAD) from Phaseolus radiatus (1969), Arch. Biochem. Biophys., 133, 54-59.
[Mistuda 1970] Mistuda, H.; Tsuge, H.; Tomozawa, Y.; Kawai, F. On the enzymatic hydrolysis of FAD in spinach leaves (1970), J. Vitaminol. (Kyoto), 16, 31-38.
[Ravindranath 1971] Ravindranath, S.D.; Rao, N.A. Nucleotidases in plants: V. Purification and properties of an enzyme hydrolysing flavin adenine dinucleotide at acid pH value from Phaseolus radiatus (1971), Indian J. Biochem. Biophys., 8, 219-226.
[Akiyama 1982] Akiyama, T.; Selhub, J.; Rosenberg, J.H. FMN phosphatase and FAD pyrophosphatase in rat intestinal brush borders: Role in intestinal absorption of dietary riboflavin (1982), J. Nutr., 112, 263-268.
[Byrd 1985] Byrd, J.C.; Fearney, F.J.; Kim, Y.S. Rat intestinal nucleotide-sugar pyrophosphatase. Localization, partial purification, and substrate specificity (1985), J. Biol. Chem., 260, 7474-7480.
[Okumura 1983] Okumura, M. Purification and properties of the enzyme for hydrolysis of flavin adenine dinucleotide from blood plasma of rabbit (1983), Nagoya Igaku, 105, 117-123.
[Kim 1993] Kim, J.K.; Ezaki, J.; Himeno, M.; Kato, K. Purification and characterization of flavine-adenine dinucleotide phosphohydrolase from rat liver lysosomal membranes (1993), J. Biochem., 114, 126-131.
[Barile 1997] Barile, M.; Brizio, C.; de Virgilio, C.; Delfine, S.; Quagliariello, E.; Passarella, S. Flavin adenine dinucleotide and flavin mononucleotide metabolism in rat liver: The occurrence of FAD pyrophosphatase and FMN phosphohydrolase in isolated mitochondria (1997), Eur. J. Biochem., 249, 777-785.
[Sandoval 2008] Sandoval, F.J.; Zhang, Y.; Roje, S. Flavin nucleotide metabolism in plants: monofunctional enzymes synthesize FAD in plastids (2008), J. Biol. Chem., 283, 30890-30900.
[Pallotta 2011] Pallotta, M.L. Evidence for the presence of a FAD pyrophosphatase and a FMN phosphohydrolase in yeast mitochondria: a possible role in flavin homeostasis (2011), Yeast, 28, 693-705.
[Deka 2013] Deka, R.K.; Brautigam, C.A.; Liu, W.Z.; Tomchick, D.R.; Norgard, M.V. The TP0796 lipoprotein of Treponema pallidum is a bimetal-dependent FAD pyrophosphatase with a potential role in flavin homeostasis (2013), J. Biol. Chem., 288, 11106-11121.
[Deka 2015] Deka, R.; Brautigam, C.; Liu, W.; Tomchick, D.; Norgard, M. Evidence for posttranslational protein flavinylation in the syphilis spirochete treponema pallidum: Structural and biochemical insights from the catalytic core of a periplasmic flavin-trafficking protein (2015), mBio, 6, e00519.
[Deka 2016] Deka, R.K.; Brautigam, C.A.; Liu, W.Z.; Tomchick, D.R.; Norgard, M.V. Molecular insights into the enzymatic diversity of flavin-trafficking protein (Ftp; formerly ApbE) in flavoprotein biogenesis in the bacterial periplasm (2016), MicrobiologyOpen, 5, 21-38 .